Ama, Amalgam (Drosophila melanogaster)

Lipid-related gene in the LIPID MAPS Proteome Database (LMP009126). Gene ID 40831. UniProt P15364, Q7KSX2.

Synonyms: ama; AMA; BG:DS00276.6; CG2198; CT7244; Dmel\CG2198; M109
Map Location: 84A5-84A5
GO component: anchored component of membrane (IEA); plasma membrane (IDA)
Domains: Immunoglobulin I-set; Immunoglobulin subtype; Immunoglobulin subtype 2; Immunoglobulin-like domain; Immunoglobulin-like fold